iCHOv1_DG44: Tetrahydrobiopterin
Organism: Cricetulus griseus
3 reactions and 3 genes.
The model file names no subsystems; reactions are grouped by the subsystem or pathway that their identifiers have in BiGG, VMH, KEGG or MetaCyc, so a group may be only a fragment of its pathway.

- Tetrahydrobiopterin-4a-carbinolamine => 6,7-Dihydrobiopterin + H2O in the cytosol. Tetrahydrobiopterin-4a-carbinolamine dehydratase, encoded by Pcbd1 or Pcbd2. MetaNetX MNXR104802.
- 6,7-Dihydrobiopterin + H+ + NADH => NAD+ + Tetrahydrobiopterin in the cytosol. 6,7-dihydropteridine reductase (EC 1.5.1.34), encoded by Qdpr. MetaNetX MNXR138238.
- 5-Methyltetrahydrofolate + 6,7-Dihydrobiopterin => H+ + 5,10-Methylenetetrahydrofolate + Tetrahydrobiopterin in the cytosol. 6,7-dihydropteridine reduction, no gene assigned. MetaNetX MNXR138239.

Genes: Pcbd1, Pcbd2, Qdpr